Organism: Homo sapiens
Type: enzyme
EC: 2.8.2.5
Location: Golgi apparatus membrane; Single-pass type II membrane protein
General function: Involved in sulfotransferase activity
Specific function: Catalyzes the transfer of sulfate to position 4 of the N-acetylgalactosamine (GalNAc) residue of chondroitin and desulfated dermatan sulfate. Chondroitin sulfate constitutes the predominant proteoglycan present in cartilage and is distributed on the surfaces of many cells and extracellular matrices. Activity toward partially desulfated dermatan sulfate is however lower. Does not form 4, 6-di-O-sulfated GalNAc when chondroitin sulfate C is used as an acceptor.
Domains: Sulfotransfer_2 (PF03567)

Reactions:
Phosphoadenosine phosphosulfate + Chondroitin = Adenosine 3',5'-diphosphate + Chondroitin 4-sulfate (experimental data; R02180)

Associated metabolites:
Dermatan sulfate; Chondroitin; Phosphoadenosine phosphosulfate; Adenosine 3',5'-diphosphate; Chondroitin 4-sulfate

Pathways:
Glycosaminoglycan biosynthesis - chondroitin sulfate / dermatan sulfate (map00532); Sulfur metabolism (map00920)

Gene Ontology:
Biological process: carbohydrate metabolic process; chondroitin sulfate biosynthetic process; carbohydrate biosynthetic process; dermatan sulfate biosynthetic process
Cellular component: integral to Golgi membrane
Component: integral to membrane; intrinsic to membrane; membrane part; cell part
Function: catalytic activity; transferase activity; sulfotransferase activity; transferase activity, transferring sulfur-containing groups
Molecular function: 3'-phosphoadenosine 5'-phosphosulfate binding; chondroitin 4-sulfotransferase activity
Process: carbohydrate metabolic process; primary metabolic process; carbohydrate biosynthetic process; metabolic process

References:
PMID 14702039, PMID 15489334, PMID 12690205, PMID 12975309, PMID 10781601, PMID 12847091

Protein: Carbohydrate sulfotransferase 12 (gene CHST12, UniProt Q9NRB3, HMDBP00289, locus 7p22); also called C4ST-2, C4ST2, Chondroitin 4-O-sulfotransferase 2, Chondroitin 4-sulfotransferase 2, Sulfotransferase Hlo